A compound

## Properties
  Formula: C31H50N7O18P3S
  Exact mass: 933.2146
  Mol weight: 933.75

## Reactions
  (3R)-3-Isopropenyl-6-oxoheptanoate + CoA + ATP <=> this compound + H2O + ADP + Orthophosphate (R06396, EC 6.2.1.-)
  (3R)-3-Isopropenyl-6-oxoheptanoate + CoA + ATP <=> this compound + H2O + AMP + Diphosphate (R06515, EC 6.2.1.-)

## Pathways
  Limonene and pinene degradation (map00903)
  Microbial metabolism in diverse environments (map01120)
  Degradation of aromatic compounds (map01220)

## Classification
  Lipids > FA  Fatty acyls > FA07 Fatty esters > FA0705 Fatty acyl CoAs

Name of this compound: (3R)-3-Isopropenyl-6-oxoheptanoyl-CoA
KEGG compound C11407

## Cross-references
  PubChem: 13581
  ChEBI: 29004
  LIPIDMAPS: LMFA07050114
  J-GLOBAL: J2.774.322F
